# dma-1
Organism: Caenorhabditis elegans

Ligands in cell-cell communication lists:
- K05F1.5: listed by Armingol 2022; Cell migration; ecm-component; LECT2 to Neuronal tran-mb R; literature supported
- mnr-1 (Menorin): listed by Armingol 2022; Cell migration; membrane-bound; GRIN1 to Neuronal tran-mb R; literature supported
- sax-7: listed by Armingol 2022; Cell migration; membrane-bound; CAMs to Neuronal tran-mb R; literature supported